Def6 (MGI:MGI:1346328)
Organism: Mus musculus
Type: Gene Ontology causal activity model

Other statements:
- Def6 (located in cell-cell junction) [PMID 23793062]